A drug

Properties:
Formula: C25H25N5O4
Exact mass: 459.1907
Mol weight: 459.50

Efficacy:
Autoimmune disease treatment

Targets:
RIPK1

Pathways of the targets:
NF-kappa B signaling pathway (hsa04064)
Apoptosis (hsa04210)
Necroptosis (hsa04217)
Toll-like receptor signaling pathway (hsa04620)
NOD-like receptor signaling pathway (hsa04621)
RIG-I-like receptor signaling pathway (hsa04622)
Cytosolic DNA-sensing pathway (hsa04623)
TNF signaling pathway (hsa04668)

The drug described above: Ocadusertib (USAN)
KEGG drug D12846

Classification:
Target-based classification of drugs > Protein kinases > Serine/threonine kinases > TKL group > RIPK1

Comment:
Treatment of autoimmune and inflammatory diseases, such as, psoriasis, rheumatoid arthritis or inflammatory bowel diseases

Cross-references:
CAS: 2382811-41-6
PubChem: 497621259
